Urdamycin F
KEGG compound C12411

Properties:
* Formula: C43H58O18
* Exact mass: 862.3623
* Mol weight: 862.91

Reactions:
* Urdamycinone F + 2 dTDP-beta-L-rhodinose + dTDP-D-olivose <=> Urdamycin F + 3 dTDP (R06664)

Pathways:
* Biosynthesis of type II polyketide products (map01057)
* Biosynthesis of secondary metabolites (map01110)

Classification:
* Lipids > PK  Polyketides > PK08 Angucyclines
* Glycosides > O-glycosides > Anthraquinone glycosides

Cross-references:
* CAS: 104562-12-1
* PubChem: 582801
* KNApSAcK: C00017830
* NIKKAJI: J2.783.336E
